Pathway: tetrahydrofolate interconversion
Organism: Acidithiobacillus ferrooxidans (strain ATCC 23270 / DSM 14882 / CIP 104768 / NCIMB 8455) (Ferrobacillus ferrooxidans (strain ATCC 23270))

Class: One-carbon metabolism

Member: Bifunctional protein FolD, gene folD (AFE_1877), UniProt B7JBX9, EC 1.5.1.5, 3.5.4.9
  (6R)-5,10-methylene-5,6,7,8-tetrahydrofolate + NADP(+) = (6R)-5,10-methenyltetrahydrofolate + NADPH [RHEA:22812]
  (6R)-5,10-methenyltetrahydrofolate + H2O = (6R)-10-formyltetrahydrofolate + H(+) [RHEA:23700]
  Function: Catalyzes the oxidation of 5,10-methylenetetrahydrofolate to 5,10-methenyltetrahydrofolate and then the hydrolysis of 5,10-methenyltetrahydrofolate to 10-formyltetrahydrofolate.
  Evidence for the pathway: by sequence model
Member: Serine hydroxymethyltransferase, gene glyA (AFE_0295), UniProt B7J439, EC 2.1.2.1
  (6R)-5,10-methylene-5,6,7,8-tetrahydrofolate + glycine + H2O = (6S)-5,6,7,8-tetrahydrofolate + L-serine [RHEA:15481]
  Cofactors: pyridoxal 5'-phosphate
  Location: Cytoplasm
  Evidence for the pathway: by sequence model
